Plxna3 (MGI:MGI:107683)
Organism: Mus musculus
Type: Gene Ontology causal activity model

Annotated activities:
- Plxna3 acts causally upstream of or within negative regulation of axon extension involved in axon guidance [genetic interaction: PMID 11683995]
- Plxna3 acts causally upstream of or within hippocampus development (results in development of hippocampus CA3) [mutant phenotype: PMID 11683995]
- Plxna3 acts causally upstream of or within negative chemotaxis (occurs in cervical ganglion) [genetic interaction: PMID 11683995]
- Plxna3 acts causally upstream of or within hippocampus development (results in development of dentate gyrus) [mutant phenotype: PMID 11683995]
- Plxna3 acts causally upstream of or within axon guidance (occurs in hippocampus CA3) [mutant phenotype: PMID 11683995]
- Plxna3 acts causally upstream of or within neuron projection guidance (occurs in retina) [mutant phenotype: PMID 21835343]
- Plxna3 acts causally upstream of or within axon guidance (occurs in dentate gyrus) [mutant phenotype: PMID 11683995]
- Plxna3 acts causally upstream of or within neuron projection extension (occurs in retina) [genetic interaction: PMID 21835343]
- Plxna3 acts causally upstream of or within negative chemotaxis (occurs in dorsal root ganglion) [genetic interaction: PMID 11683995]
- Plxna3 acts causally upstream of or within axon guidance (occurs in trigeminal ganglion) [mutant phenotype: PMID 11683995]
- Plxna3 acts causally upstream of or within pyramidal neuron development (occurs in hippocampus CA3; results in development of pyramidal neuron) [mutant phenotype: PMID 11683995]